Significantly down regulated genes (from the current study; PLIN1, SORBS1, FABP4, etc) involved  in the PPAR signaling pathway is highlighted in red color
Towards the early detection of ductal carcinoma (a common type of breast cancer) using biomarkers linked to the PPAR(γ) signaling pathway. Ghazala Sultan, et al. Bioinformation. 2019;15(11):799-805. PMC6936658, F5

Significantly down regulated genes (from the current study; PLIN1, SORBS1, FABP4, etc) involved in the PPAR signaling pathway is highlighted in red color.

Automatic matches of the figure's words to Homo sapiens gene names (unchecked): APOA1, PLTP, LPL, ILK
